Relations of Homo sapiens ZYG11B in Comparative Toxicogenomics Database, through Pathway Commons
Gene-to-gene relations here were derived automatically, often by joining two papers through a shared chemical. They need not mean that one gene acts on the other.

ZYG11B has its expression controlled by INS [PMID 28628672].
ZYG11B has its state changed by AQP7 [PMID 11972053, 32406909]; AQP9 [PMID 11972053, 19341753, 32406909]; AS3MT [PMID 28537708, 32406909]; CTSL [PMID 23968587, 32406909]; GSTO1 [PMID 16930657, 32406909]; PNP [PMID 12928150, 19248796, 32406909]; SLCO1B1 [PMID 16479312, 32406909].
ZYG11B is affected by (-)-epigallocatechin 3-gallate [PMID 22079256]; 14-Deoxy-11,12-didehydroandrographolide [PMID 22101062]; 17beta-estradiol [PMID 22217510]; 3-isobutyl-1-methyl-7H-xanthine [PMID 28628672]; 4,4'-sulfonyldiphenol [PMID 28628672, 31601247]; CGP 52608 [PMID 28238834]; Delta(9)-tetrahydrocannabinol [PMID 16597638]; N(alpha)-methyl-L-tryptophan [PMID 31054353]; Resveratrol [PMID 23557933]; Salinomycin [PMID 19682730]; aflatoxin B1 [PMID 30157460]; aristolochic acid A [PMID 33212167]; arsenite(3-) [PMID 32406909]; benzo[a]pyrene [PMID 27901495, 30157460]; benzo[a]pyrene diol epoxide I [PMID 19150397, 20018196, 26238291]; benzo[e]pyrene [PMID 30157460]; bisphenol A [PMID 29097150, 29275510]; butanal [PMID 26079696]; carbamazepine [PMID 25979313]; cyclosporin A [PMID 20106945, 25562108]; dexamethasone [PMID 28628672]; doxorubicin [PMID 29803840]; indometacin [PMID 28628672]; methapyrilene [PMID 30157460]; norethisterone acetate [PMID 22217510].
ZYG11B is affected by paracetamol [PMID 22230336, 33387578]; potassium chromate [PMID 22079256]; tanespimycin [PMID 31370342]; valproic acid [PMID 23179753, 25979313].
ZYG11B is in a complex with G3BP1; RORA.